Organism: Bos taurus
Type: enzyme
General function: Cell cycle control, cell division, chromosome partitioning

## Associated metabolites
Zinc

Protein: MICALL2 protein (gene MICALL2, UniProt A6H735, BMDBP02389)